KE6 : Depletion, Nitric Oxide leads to KE7 : Impaired, Vasodilation
Key event relationship 958, AOP-Wiki
Upstream event: KE6 : Depletion, Nitric Oxide
Downstream event: KE7 : Impaired, Vasodilation

Taxa (evidence): Mus musculus (high), Oryctolagus cuniculus (moderate), Rattus norvegicus (high), Homo sapiens (high)
Life stages: All life stages (high)
Sex: Unspecific (high)

Part of:
- Peptide Oxidation Leading to Hypertension (AOP 149)

Description:
Nitric oxide (NO) is a critical endothelium-derived hyperpolarising factor (EDHF), responsible for relaxation of vascular smooth muscle and vasodilation. The primary regulator of endothelial vasodilator function via NO is vascular shear; the frictional force exerted on the vascular wall during the flow of blood through the vessel. Vascular shear opens calcium channels on endothelial cells, and leads to the calcium-dependent activation of eNOS and thus NO production. NO then diffuses to the underlying vascular smooth muscle, where it activates soluble guanylate cyclase, causing an increase in cyclic guanosine monophosphate (cGMP), potassium ion efflux, hyperpolarization and smooth muscle relaxation (Giles et al. 2012).
Depletion of vascular NO bioavailability causes an imbalance in the maintenance of vascular tone, which shifts in favour of vasoconstriction, and hence elevates blood pressure (Kojda et al. 1999). Under oxidative stress, decreased NO bioavailability results in impaired endothelium-dependent vasodilation (Silva et al., 2012).

Biological plausibility:
Vasodilation is caused by the relaxation of vascular smooth muscle cells within the walls of blood vessels, which is regulated through a number of mechanisms, including cyclic GMP-dependent hyperpolarization and relaxation via NO. Thus, alterations to NO levels have an influence on vasodilation (Silva et al., 2012). Many animal studies demonstrated that inhibition of NO via eNOS inhibitors impaired acetylcholine-induced endothelium-dependent vasodilation, providing strong biological plausibility for this key event relationship.
Constitutively active AKT, which has been shown to phosphorylate and activate eNOS, increased resting vessel diameter in a rabbit femoral artery model, but infusion with eNOS inhibitor L-NAME reversed this effect (Luo et al., 2000). Dominant negative AKT, which prevents eNOS activation, also blocked vasodilation in response to the endothelium-dependent agonist acetylcholine (ACh) in rabbit arteries and mouse aortas. Since acetylcholine induces endothelium-dependent vasodilation, the assumption is that when eNOS inhibitors blocks Ach-induced vasodilation, NO production is decreased and vasodilation is impaired. L-NAME abolished endothelium-dependent relaxations induced by ACh in aortas of wild-type and hph-1 mice (Li et al., 2007). ACh induced a dose-dependent endothelium-dependent relaxation in rat small mesenteric arteries, but the NO-dependent component of ACh-induced relaxation was decreased in L-NAME-treated rats (Paulis et al., 2008). After L-NAME cessation, the NO-dependent component was restored to above control levels. L-NAME diminished eNOS activity by 66% and its cessation restore NOS activity to control levels in rat aortas. Another study showed that L-NAME caused a mild but significant decrease in vasodilation in rat thoracic aorta (Sélley et al., 2014).

Empirical evidence:
Include consideration of temporal concordance here
There is moderate empirical support for depletion of NO leading to impaired vasodilation based on several studies measuring decreased NO and vasodilation following a number of perturbations. In rat small mesenteric arteries, treatment with L-NAME for five weeks decreased NO-dependent relaxation from 28% to 7.5%, while diminishing eNOS activity by 66% (Paulis et al, 2008). In rat aortic rings, BCNU treatment for 4 hours caused a dose-dependent decrease in NO production (control: 100%, 25 μM: 61%, 80 μM: 36%), and also decreased vasodilation from 69% control to 37% (at 80 μM) (Chen et al., 2010). Similarly, treatment with 10 mM DAHP for 24 hours caused a decrease in both NO (from 100% to 61%) and vasodilation (from 87% to 42%) (Wang et al., 2008).
In humans, application of L-NAME and/or NG-monomethyl-L-arginine (L-NMMA) resulted in elevated mean arterial pressure via impairment of NO-mediated vasodilation. Application of both drugs compounded the effect (Sander et al. 1999). BH4 administration reversed NO depletion by L-NMMA and improved forearm venous blood flow in chronic smokers (Heizter et al. 2000). In human skin, acetylcholine-mediated vasodilation was shown to be modulated by NO and impaired by the eNOS inhibitor; L-NAME (Kellogg et al. 2005). Intravenous infusion of the eNOS substrate L-arginine was shown to decrease blood pressure and total peripheral resistance. The onset and the duration of the vasodilator effect of L-arginine and its effects on endogenous NO production closely corresponded to the plasma concentration half-life of l-arginine, and was associatedwith a concomminant elevation of urinary nitrate and cyclic GMP excretion (Bode-Böger et al. 1998). Finally, in chronic smokers with impaired flow-mediated dilation (FMD; 5.6±3.0% vs. 8.1±3.7% for non-smokers P<0.01), administration of the essential eNOS cofactor; BH4, improved FMD in both cohorts (6.6±3.3% vs. 9.8±3.2%; P<0.01) and smoking cessation for 1 week also improved FMD (from 5.0±2.9 to 7.8±3.2%;P<0.01). This data indicates that improvement in arterial vasodilation was partially improved by BH4 administration (Taylor et al. 2016). Another study by Carnevale et al. (2016) in which current smokers switched to an e-cigarette product for 1 week showed significant reductions in FMD impairment compared to baseline, which was associated with improvement in levels of 8-iso-prostagladin F2α (a biomarker of oxidative stress).

Uncertainties and inconsistencies:
While the effect of NO depletion on impaired vasodilation is clear, the NO pathway does not appear to be solely responsible for this phenomenon. Vascular tone is a balance between relaxation and constriction factors. Studies have shown that when NO bioavailability is decreased, COX-mediated pro-inflammatory factors such as prostaglandins (Kellogg et al. 2005, Lüscher and Vanhoutte 1986) and Endothelin-1 (Taddei et al. 2003) contribute to a shift in vascular tone towards vasoconstiction. The review by Silva et al. (2012) discusses the roles of various pathways and their effects on vascular tone. The relative contribution of these mechanisms towards vascular tone is currently unknown.

Quantitative understanding:
Is it known how much change in the first event is needed to impact the second? Are there known modulators of the response-response relationships? Are there models or extrapolation approaches that help describe those relationships?
In rat aortic rings, BCNU treatment for 4 hours caused a dose-dependent decrease in NO production (control: 100%, 25 μM: 61%, 80 μM: 36%), and also decreased vasodilation from 69% control to 37% (at 80 μM) (Chen et al., 2010). Similarly, treatment with 10 mM DAHP for 24 hours caused a decrease in both NO (from 100% to 61%) and vasodilation (from 87% to 42%) (Wang et al., 2008).
Hence, it appears that a decrease of 40% NO relative to baseline conditions appears sufficient to impact vasodilation since the experiments show that NO decreases to near 60% after applying the stressors. The studies used several perturbations that were able to modulate NO production and vasodilation simultaneously including L-NAME, DAHP and BCNU. The evidence is qualitative however.
Furthermore, as NO is a highly volatile substance, researchers are not able to treat models/subjects with specific doses to observe the corresponding biological effects. NO donors such as sodium nitroprusside and glyceryl trinitrate are often used to generate NO in humans and animal studies, however this is indepedent of the vascular endothelium. More stable metabolites of NO are often measured in vivo to estimate NO turnover e.g. Nitrate/nitrite, however the conversion kinetics of NO to these metabolites is unclear and hence limited to qualitative comparisons. An example is the study by Bode-Böger et al. (1998) which investigated the pharmacokinetics of the eNOS substrate L-arginine and its subsequent effects upon vasodilation (measured using total peripheral resistance and blood pressure as surrogate endpoints). Plasma l-arginine levels increased to (mean±s.e.mean) 6223±407 (range, 5100–7680) and 822±59 (527–955) μmol l−1 after intravenous infusion of 30 g and 6 g l-arginine, respectively, and to 310±152 (118–1219) μmol l−1 after oral ingestion of 6 g l-arginine. Oral bioavailability of l-arginine was 68±9 (51–87)%. Clearance was 544±24 (440–620), 894±164 (470–1190), and 1018±230 (710–2130) ml min−1, and elimination half-life was calculated as 41.6±2.3 (34–55), 59.6±9.1 (24–98), and 79.5±9.3 (50–121) min, respectively, for 30 g i.v., 6 g i.v., and 6 g p.o. of l-arginine. Blood pressure and total peripheral resistance were significantly decreased after intravenous infusion of 30 g l-arginine by 4.4±1.4% and 10.4±3.6%, respectively, but were not significantly changed after oral or intravenous administration of 6 g l-arginine. l-arginine (30 g) also significantly increased urinary nitrate and cyclic GMP excretion rates by 97±28 and 66±20%, respectively. After infusion of 6 g l-arginine, urinary nitrate excretion also significantly increased, (nitrate by 47±12% [P<0.05], cyclic GMP by 67±47% [P=ns]), although to a lesser and more variable extent than after 30 g of l-arginine. The onset and the duration of the vasodilator effect of l-arginine and its effects on endogenous NO production closely corresponded to the plasma concentration half-life of l-arginine, as indicated by an equilibration half-life of 6±2 (3.7–8.4) min between plasma concentration and effect in pharmacokinetic-pharmacodynamic analysis, and the lack of hysteresis in the plasma concentration-versus-effect plot.

Taxonomic applicability:
This relationship between NO depletion and impaired vasodilation was shown in humans (Li et al. 1993, Heitzer et al. 2000), rabbits (Luo et al. 2000), mice (Luo et al. 2000, Wang et al. 2008) and rats (Paulis et al. 2008, Li et al. 1993, Sélley et al. 2014, Chen et al. 2010).

References:
Bode-Böger SM, Böger RH, Galland A, Tsikas D, Frölich JC. L-arginine-induced vasodilation in healthy humans: pharmacokinetic-pharmacodynamicrelationship. Br J Clin Pharmacol. 1998, 46(5):489-97.
Carnevale R, Sciarretta S, Violi F et al. Acute Impact of Tobacco vs Electronic Cigarette Smoking on Oxidative Stress and Vascular Function. Chest. (2016) 150(3):606-12.
Chen, C.-A., Wang, T.-Y., Varadharaj, S., Reyes, L.A., Hemann, C., Talukder, M.A.H., Chen, Y.-R., Druhan, L.J., and Zweier, J.L. (2010). S-glutathionylation uncouples eNOS and regulates its cellular and vascular function. Nature 468, 1115–1118.
Giles TD, Sander GE, Nossaman BD et al. Impaired vasodilation in the pathogenesis of hypertension: focus on nitric oxide, endothelial-derived hyperpolarizing factors, and prostaglandins. J Clin Hypertens (2012) 14(4):198-205.
Heitzer T, Brockhoff C, Mayer B, Warnholtz A, Mollnau H, Henne S, Meinertz T, Münzel T. Tetrahydrobiopterin improves endothelium-dependent vasodilation in chronic smokers : evidence for a dysfunctional nitric oxide synthase. Circ Res. 2000, 86(2):E36-41.
Kellogg DL Jr, Zhao JL, Coey U, Green JV. Acetylcholine-induced vasodilation is mediated by nitric oxide and prostaglandins in human skin. J Appl Physiol (1985). 2005, 98(2):629-32.
Kojda G, Laursen JB, Ramasamy S et al. Protein expression, vascular reactivity and soluble guanylate cyclase activity in mice lacking the endothelial cell nitric oxide synthase: contributions of NOS isoforms to blood pressure and heart rate control. Cardiovasc Res. (1999) 42(1):206-13.
Li, J., Zhou, Z., Jiang, D.-J., Li, D., Tan, B., Liu, H., and Li, Y.-J. (2007). Reduction of NO- and EDHF-mediated vasodilatation in hypertension: role of asymmetric dimethylarginine. Clin. Exp. Hypertens. N. Y. N 1993 29, 489–501.
Lüscher T. F., Vanhoutte P. M. (1986). Endothelium-dependent contractions to acetylcholine in the aorta of the spontaneously hypertensive rat. Hypertension 8, 344–348
Luo, Z., Fujio, Y., Kureishi, Y., Rudic, R.D., Daumerie, G., Fulton, D., Sessa, W.C., and Walsh, K. (2000). Acute modulation of endothelial AKT/PKB activity alters nitric oxide–dependent vasomotor activity in vivo. J. Clin. Invest. 106, 493–499.
Paulis, L., Zicha, J., Kunes, J., Hojna, S., Behuliak, M., Celec, P., Kojsova, S., Pechanova, O., and Simko, F. (2008). Regression of L-NAME-induced hypertension: the role of nitric oxide and endothelium-derived constricting factor. Hypertens. Res. Off. J. Jpn. Soc. Hypertens. 31, 793–803.
Sander M, Chavoshan B, Victor RG. A large blood pressure-raising effect of nitric oxide synthase inhibition in humans. Hypertension. (1999) 33(4):937-42.
Sélley, E., Kun, S., Szijártó, I.A., Laczy, B., Kovács, T., Fülöp, F., Wittmann, I., and Molnár, G.A. (2014). Exenatide induces aortic vasodilation increasing hydrogen sulphide, carbon monoxide and nitric oxide production. Cardiovasc. Diabetol. 13, 69.
Silva, B.R., Pernomian, L., and Bendhack, L.M. (2012). Contribution of oxidative stress to endothelial dysfunction in hypertension. Front. Physiol. 3, 441.
Taddei S., Ghiadoni L., Virdis A., Versari D., Salvetti A. (2003). Mechanisms of endothelial dysfunction: clinical significance and preventive non-pharmacological therapeutic strategies. Curr. Pharm. Des. 9, 2385–2402
Taylor BA, Zaleski AL, Dornelas EA et al. The impact of tetrahydrobiopterin administration on endothelial function before and after smoking cessation in chronic smokers. Hypertens Res. (2016) 39(3):144-50.
Wang, S., Xu, J., Song, P., Wu, Y., Zhang, J., Chul Choi, H., and Zou, M.-H. (2008). Acute inhibition of guanosine triphosphate cyclohydrolase 1 uncouples endothelial nitric oxide synthase and elevates blood pressure. Hypertension 52, 484–490.